Plant Secondary Metabolites Produced in Response to Abiotic Stresses Has Potential Application in Pharmaceutical Product Development
Plant Secondary Metabolites Produced in Response to Abiotic Stresses Has Potential Application in Pharmaceutical Product Development. Karma Yeshi, et al. Molecules. 2022 Jan;27(1):313. PMC8746929, F6

General phenylpropanoid pathway and flavonoid biosynthesis (adapted from [,]. Solid arrows represent single enzymatic reaction; dashed arrows represent multiple sequential reactions. Enzymes involved: PAL—phenylalanine ammonia lyase; CHS—chalcone synthase; STS—stilbene synthase; CHR—chalcone reductase.
